Lithocholic Acid
Rodentia, Comparative Toxicogenomics Database, MeSH D008095

Interactions in context:
- Lithocholic Acid binds to and results in increased activity of NR1I2 protein (PMID 16054614)
